Transferred to 1.14.19.68
EC 1.14.21.5
Class: Oxidoreductases > Acting on paired donors, with incorporation or reduction of molecular oxygen > With NADH or NADPH as one donor, and the other dehydrogenated

Comment
  Transferred entry: (S)-canadine synthase. Now EC 1.14.19.68, (S)-canadine synthase

History
  EC 1.14.21.5 created 2002, deleted 2018
